DNA methyltransferase inhibition leading to transgenerational effects (2)
Adverse outcome pathway 341, AOP-Wiki. Short name: DNMT inhibtion leading to transgenerational effects (2)

Events in order:
1. Molecular initiating event: Increase, DNA methyltransferase inhibition [molecular level]
2. Key event: Decrease, Global DNA methylation [molecular level]
3. Key event: Decrease, Heritable DNA methylation (F3) [molecular level]
4. Key event: Increase, Caspase transcription (F3) [molecular level]
5. Key event: Increase, Ovarian somatic cell apoptosis (F3) [cellular level]
6. Key event: Increase, Ovarian follicle breakdown (F3) [organ level]
7. Key event: Decrease, Oogenesis (F3) [organ level]
8. Adverse outcome: Decrease, Fecundity (F3) [individual level]
9. Adverse outcome: Decrease, Population growth rate [population level]

Causal links:
- Increase, DNA methyltransferase inhibition leads to Decrease, Global DNA methylation (adjacent, evidence high, quantitative understanding low)
- Decrease, Global DNA methylation leads to Decrease, Heritable DNA methylation (F3) (adjacent, evidence moderate, quantitative understanding low)
- Decrease, Heritable DNA methylation (F3) leads to Increase, Caspase transcription (F3) (adjacent, evidence moderate, quantitative understanding low)
- Increase, Caspase transcription (F3) leads to Increase, Ovarian somatic cell apoptosis (F3) (adjacent, evidence moderate, quantitative understanding low)
- Increase, Ovarian somatic cell apoptosis (F3) leads to Increase, Ovarian follicle breakdown (F3) (adjacent, evidence moderate, quantitative understanding low)
- Increase, Ovarian follicle breakdown (F3) leads to Decrease, Oogenesis (F3) (adjacent, evidence moderate, quantitative understanding low)
- Decrease, Oogenesis (F3) leads to Decrease, Fecundity (F3) (adjacent, evidence moderate, quantitative understanding low)
- Decrease, Fecundity (F3) leads to Decrease, Population growth rate (adjacent, evidence moderate, quantitative understanding low)

Prototypical stressors: 5-Azacytidine (CAS 320-67-2)

Taxa (evidence): Daphnia magna (moderate)
Life stages: Adult, reproductively mature (moderate)
Sex: Female (moderate)

Regulatory relevance (Decrease, Population growth rate):
Maintenance of sustainable fish and wildlife populations (i.e., adequate to ensure long-term delivery of valued ecosystem services) is a widely accepted regulatory goal upon which risk assessments and risk management decisions are based.